Neuroprotective mechanism of Litchi chinensis against Alzheimer's disease
Neuroprotective Properties of Litchi chinensis and Its Phytochemicals in Preclinical Models of Alzheimer's Disease. Emon Mia, et al. Brain Behav. 2026 May;16(5). PMC13176113, F2

Neuroprotective mechanism of Litchi chinensis against Alzheimer's disease. The mechanism was schematically illustrated using Microsoft PowerPoint (2013 version), with graphical assets and figures sourced from the following publicly available repositories: https://smart.servier.com/, https://www.biorender.com/, https://www.pngwing.com/, and https://www.pngegg.com/. The figure illustrates the neuroprotective effects of Litchi chinensis on neuronal health through a pathway diagram, showing its influence on cellular processes. Litchi chinensis downregulates GSK‐3β/CDK5, reducing tau hyperphosphorylation and enhancing synaptic plasticity, while also decreasing APP/BACE1 activity to lower amyloid‐β production. It upregulates Bcl‐2 and downregulates Bax, caspase‐3, and caspase‐9, promoting neuronal survival and inhibiting apoptosis. ROS contributes to oxidative and neuronal damage, but Litchi chinensis mitigates this by downregulating NF‐κB, which reduces the production of pro‐inflammatory cytokines TNF‐α, IL‐1β, and IL‐6, thereby decreasing neuroinflammation and microglia activation. The converging pathways highlight a neuroprotective effect, supporting neuronal health and function

Text mining of the figure suggests these Homo sapiens genes: CDK5, APP, IL18, TNF, BAX
